Pathway: glycolysis
Organism: Aliivibrio fischeri (strain MJ11) (Vibrio fischeri)

Class: Carbohydrate degradation

Sub-pathway: D-glyceraldehyde 3-phosphate and glycerone phosphate from D-glucose
Step 2 of 4: Glucose-6-phosphate isomerase, gene pgi (VFMJ11_0291), UniProt B5FGI2, EC 5.3.1.9
  alpha-D-glucose 6-phosphate = beta-D-fructose 6-phosphate [RHEA:11816]
  Location: Cytoplasm
  Evidence for the pathway: by sequence model
Step 3 of 4: ATP-dependent 6-phosphofructokinase, gene pfkA (VFMJ11_2462), UniProt B5FBT1, EC 2.7.1.11
  beta-D-fructose 6-phosphate + ATP = beta-D-fructose 1,6-bisphosphate + ADP + H(+) [RHEA:16109]
  Cofactors: Mg(2+)
  Regulation: Allosterically activated by ADP and other diphosphonucleosides, and allosterically inhibited by phosphoenolpyruvate.
  Location: Cytoplasm
  Function: Catalyzes the phosphorylation of D-fructose 6-phosphate to fructose 1,6-bisphosphate by ATP, the first committing step of glycolysis.
  Evidence for the pathway: by sequence model

Sub-pathway: D-glyceraldehyde 3-phosphate from glycerone phosphate
Step 1 of 1: Triosephosphate isomerase, gene tpiA (VFMJ11_0197), UniProt B5FFY1, EC 5.3.1.1
  D-glyceraldehyde 3-phosphate = dihydroxyacetone phosphate [RHEA:18585]
  Location: Cytoplasm
  Evidence for the pathway: by sequence model

Sub-pathway: pyruvate from D-glyceraldehyde 3-phosphate
Step 2 of 5: Phosphoglycerate kinase, gene pgk (VFMJ11_0442), UniProt B5F9T5, EC 2.7.2.3
  (2R)-3-phosphoglycerate + ATP = (2R)-3-phospho-glyceroyl phosphate + ADP [RHEA:14801]
  Location: Cytoplasm
  Evidence for the pathway: by sequence model
Step 3 of 5: 2,3-bisphosphoglycerate-independent phosphoglycerate mutase, gene gpmI (VFMJ11_0193), UniProt B5FFX7, EC 5.4.2.12
  (2R)-2-phosphoglycerate = (2R)-3-phosphoglycerate [RHEA:15901]
  Cofactors: Mn(2+)
  Evidence for the pathway: by sequence model
Step 4 of 5: Enolase, gene eno (VFMJ11_2181), UniProt B5FAF9, EC 4.2.1.11
  (2R)-2-phosphoglycerate = phosphoenolpyruvate + H2O [RHEA:10164]
  Cofactors: Mg(2+)
  Location: Cytoplasm. Secreted. Cell surface
  Function: Catalyzes the reversible conversion of 2-phosphoglycerate (2-PG) into phosphoenolpyruvate (PEP). It is essential for the degradation of carbohydrates via glycolysis.
  Evidence for the pathway: by sequence model
